Vmn1r73 (MGI:MGI:2159641)
GO-CAM causal activity model. Organism: Mus musculus.

Annotated activities:
- Vmn1r73 acts causally upstream of or within response to pheromone [PMID 11802169]
- Vmn1r73 has pheromone binding [PMID 11802169]
- Vmn1r73 has pheromone receptor activity [PMID 11802169]
Other statements:
- Vmn1r73 (located in plasma membrane) [PMID 11802169]